Pathway figure: The pain related mechanisms of Notch1 and TLR4 signaling pathway
Paper: Interactions of Notch1 and TLR4 signaling pathways in DRG neurons of in vivo and in vitro models of diabetic neuropathy. Tianhua Chen, et al. Sci Rep. 2017;7:14923. PMC5668305, Figure 7
Automatic matches of the figure's words to Homo sapiens gene names (unchecked): NOTCH1, TLR4, HES1

Caption: The pain related mechanisms of Notch1 and TLR4 signaling pathway. Inhibition of either Notch1 or TLR4 signaling pathway could alleviate diabetic neuropathic pain. Inhibition of Notch1 or TLR4 signaling also decreased TNF-α level in DRG from diabetic neuropathic rats.
